Regulator: celecoxib
Type: chemical
Organism: Homo sapiens
Identifier: CHEBI:41423

Targets:
- celecoxib (chemical) down-regulates PTGS2 by chemical inhibition. Other